Pathway: peptidoglycan biosynthesis
Organism: Thermosipho africanus (strain TCF52B)

Class: Cell wall biogenesis

Member: D-alanine--D-alanine ligase, gene ddl (THA_792), UniProt B7IGP0, EC 6.3.2.4
  2 D-alanine + ATP = D-alanyl-D-alanine + ADP + phosphate + H(+) [RHEA:11224]
  Cofactors: Mg(2+), Mn(2+)
  Location: Cytoplasm
  Evidence for the pathway: by sequence model
Member: UDP-N-acetylglucosamine 1-carboxyvinyltransferase, gene murA (THA_1626), UniProt B7IDI7, EC 2.5.1.7
  phosphoenolpyruvate + UDP-N-acetyl-alpha-D-glucosamine = UDP-N-acetyl-3-O-(1-carboxyvinyl)-alpha-D-glucosamine + phosphate [RHEA:18681]
  Location: Cytoplasm
  Evidence for the pathway: by sequence model
Member: UDP-N-acetylmuramoylalanine--D-glutamate ligase, gene murD (THA_468), UniProt B7IFU5, EC 6.3.2.9
  UDP-N-acetyl-alpha-D-muramoyl-L-alanine + D-glutamate + ATP = UDP-N-acetyl-alpha-D-muramoyl-L-alanyl-D-glutamate + ADP + phosphate + H(+) [RHEA:16429]
  Location: Cytoplasm
  Function: Cell wall formation. Catalyzes the addition of glutamate to the nucleotide precursor UDP-N-acetylmuramoyl-L-alanine (UMA).
  Evidence for the pathway: by sequence model
Member: UDP-N-acetylglucosamine--N-acetylmuramyl-(pentapeptide) pyrophosphoryl-undecaprenol N-acetylglucosamine transferase, gene murG (THA_1149), UniProt B7IHN7, EC 2.4.1.227
  di-trans,octa-cis-undecaprenyl diphospho-N-acetyl-alpha-D-muramoyl-L-alanyl-D-glutamyl-meso-2,6-diaminopimeloyl-D-alanyl-D-alanine + UDP-N-acetyl-alpha-D-glucosamine = di-trans,octa-cis-undecaprenyl diphospho-[N-acetyl-alpha-D-glucosaminyl-(1->4)]-N-acetyl-alpha-D-muramoyl-L-alanyl-D-glutamyl-meso-2,6-diaminopimeloyl-D-alanyl-D-alanine + UDP + H(+) [RHEA:31227]
  Location: Cell inner membrane; Peripheral membrane protein; Cytoplasmic side
  Evidence for the pathway: by sequence model
Member: Lipid II flippase MurJ, gene murJ (THA_1814), UniProt B7IE18
  Location: Cell inner membrane; Multi-pass membrane protein
  Function: Involved in peptidoglycan biosynthesis. Transports lipid-linked peptidoglycan precursors from the inner to the outer leaflet of the cytoplasmic membrane.
  Evidence for the pathway: by sequence model
